ISL2: pathway-derived functional interactions
Reactome functional interaction network. Organism: Homo sapiens.

ISL2 is acted on by [expression control] CTBP2.